[DsbB protein]-dithiol + a quinone = [DsbB protein]-disulfide + a quinol
Rhea reaction RHEA:61608

Left side:
- [DsbB protein]-dithiol: GENERIC:15886; reactive part L-cysteine residue (CHEBI:29950, position C1); reactive part L-cysteine residue (CHEBI:29950, position C2)
- a quinone [1,4-benzoquinones]: CHEBI:132124; formula C6O2R4, charge 0; SMILES [1*]C1=C([2*])C(=O)C([3*])=C([4*])C1=O
Right side:
- [DsbB protein]-disulfide: GENERIC:15887; reactive part L-cystine residue (CHEBI:50058)
- a quinol [hydroquinones]: CHEBI:24646; formula C6H2O2R4, charge 0; SMILES [1*]c1c([2*])c(O)c([3*])c([4*])c1O
Reaction SMILES (left to right): *N[C@@H](CS)C(*)=O.*N[C@@H](CS)C(*)=O.[1*]C1=C([2*])C(=O)C([3*])=C([4*])C1=O>>*N[C@@H](CSSC[C@H](N*)C(*)=O)C(*)=O.[1*]C1=C(O)C([4*])=C([3*])C(O)=C1[2*]
Status: approved, chemically balanced.
Cross-references: MetaCyc RXN-20056
Comment: RHEA:61608 part of RHEA:20928

Literature: PMID:18695247, PMID:7568240, PMID:11967064, PMID:19567379, PMID:7615498, PMID:9140064
